SLC7A5
Organism: Homo sapiens
Protein name: Large neutral amino acids transporter small subunit 1

Receptors in cell-cell communication lists:
- THBS1 (Thrombospondin-1): listed by Cellinker (via LIANA)